# Ramp2
Organism: Mus musculus
Protein name: Receptor activity-modifying protein 2

Ligands in cell-cell communication lists:
Adm (Pro-adrenomedullin): listed by Baccin 2020, Cain 2020, ConnectomeDB2025, Ding 2016, LIANA mouse consensus, NicheNet v1, OmniPath ligrecextra, Skelly 2018; inferred from the human pair; stimulation; secreted ligand; curators' verdict: incorrect; PMID 10342881, 12565884, 15692146, 30139742, 9620797, 32296767, 11693189
Calca (Calcitonin gene-related peptide 1): listed by Baccin 2020, Cain 2020, ConnectomeDB2025, Ding 2016, LIANA mouse consensus, NicheNet v1, OmniPath ligrecextra, Skelly 2018; inferred from the human pair; predicted; stimulation; secreted ligand; curators' verdict: not expressed; PMID 16531504, 11033437, 15692146, 26423127, 35324283, 9620797, 12565884, 14722252, 11693189, 30139742
Iapp (Islet amyloid polypeptide): listed by Baccin 2020, Cain 2020, Ding 2016, LIANA mouse consensus, NicheNet v1, OmniPath ligrecextra, Skelly 2018; predicted; stimulation; secreted ligand; curators' verdict: not expressed; PMID 16531504, 24169554
Adm2 (Protein ADM2): listed by ConnectomeDB2025, Ding 2016, LIANA mouse consensus, NicheNet v1, OmniPath ligrecextra; inferred from the human pair; predicted; stimulation; PMID 30139742, 30139743, 29059473, 21658025, 32196115, 20596793
Adcyap1 (Pituitary adenylate cyclase-activating polypeptide): listed by CellTalkDB, LIANA mouse consensus, NicheNet v1, OmniPath ligrecextra; predicted; PMID 23745705
Avp (Vasopressin-neurophysin 2-copeptin): listed by LIANA mouse consensus, NicheNet v1, OmniPath ligrecextra; predicted; PMID 32196115
Cga (Glycoprotein hormones alpha chain): listed by LIANA mouse consensus, NicheNet v1, OmniPath ligrecextra; predicted; PMID 32196115
Crh (Corticotropin-releasing hormone): listed by LIANA mouse consensus, NicheNet v1, OmniPath ligrecextra; predicted; PMID 32196115
Fshb (Follitropin subunit beta): listed by LIANA mouse consensus, NicheNet v1, OmniPath ligrecextra; predicted; PMID 32196115
Ghrh (Somatoliberin): listed by LIANA mouse consensus, NicheNet v1, OmniPath ligrecextra; predicted; PMID 32196115
Gip (Gastric inhibitory polypeptide): listed by LIANA mouse consensus, NicheNet v1, OmniPath ligrecextra; predicted; PMID 32196115
Nps (Neuropeptide S): listed by LIANA mouse consensus, NicheNet v1, OmniPath ligrecextra; predicted; PMID 32196115
Pomc (Pro-opiomelanocortin): listed by LIANA mouse consensus, NicheNet v1, OmniPath ligrecextra; predicted; PMID 32196115
Pth (Parathyroid hormone): listed by LIANA mouse consensus, NicheNet v1, OmniPath ligrecextra; predicted; PMID 32196115
Pth2 (Tuberoinfundibular peptide of 39 residues): listed by LIANA mouse consensus, NicheNet v1, OmniPath ligrecextra; predicted; PMID 32196115
Rln3 (Relaxin-3): listed by LIANA mouse consensus, NicheNet v1, OmniPath ligrecextra; predicted; PMID 32196115
Vip (VIP peptides): listed by CellTalkDB, LIANA mouse consensus, NicheNet v1; predicted; PMID 23745705
Gcg (Pro-glucagon): listed by NicheNet v1, OmniPath ligrecextra; predicted; PMID 32196115
Insl3 (Insulin-like 3): listed by LIANA mouse consensus, NicheNet v1; predicted
Lhb (Lutropin subunit beta): listed by LIANA mouse consensus, NicheNet v1; predicted
Pthlh (Parathyroid hormone-related protein): listed by LIANA mouse consensus, NicheNet v1; predicted
Sct (Secretin): listed by NicheNet v1, OmniPath ligrecextra; predicted; PMID 32196115
Tshb (Thyrotropin subunit beta): listed by LIANA mouse consensus, NicheNet v1; predicted
A0A0R4J003: listed by OmniPath ligrecextra; PMID 23745705
A2RTV8: listed by OmniPath ligrecextra; PMID 32196115
Calcb (Calcitonin gene-related peptide 2): listed by NicheNet v1; predicted
E9Q4F3: listed by OmniPath ligrecextra; PMID 32196115
G3X9G6: listed by OmniPath ligrecextra; PMID 32196115
Q5RL10: listed by OmniPath ligrecextra; PMID 32196115
Q924X4: listed by OmniPath ligrecextra; PMID 32196115
Rln1 (Prorelaxin 1): listed by NicheNet v1; predicted